Tryptophan metabolism in Acinetobacter baumannii ATCC 17978
Subsystem of iACB23LX: Novel high-quality model of A. baumannii ATCC 17978 (BioModels MODEL2309120001), a genome-scale metabolic model of Acinetobacter baumannii ATCC 17978. It holds 9 reactions and 15 genes.

1. Acetyl-CoA C-acetyltransferase (ACACT1r), EC 2.3.1.9
   2 Acetyl-CoA ⇌ Acetoacetyl-CoA + CoA  (cytosol)
   Genes: YP_001084758.1 or YP_001085850.1 or YP_001085860.1
   Rhea 21036, 21037; KEGG R00238; MetaNetX MNXR95194

2. 3-hydroxyacyl-CoA dehydrogenase (acetoacetyl-CoA) (HACD1), EC 1.1.1.35
   Acetoacetyl-CoA + H+ + NADH ⇌ (S)-3-Hydroxybutanoyl-CoA + NAD+  (cytosol)
   Genes: YP_001084291.1 or YP_001085179.1
   Rhea 30799, 30800; KEGG R01975; MetaNetX MNXR100541

3. Tryptophan transaminase (TRPTA), EC 2.6.1.27
   2-Oxoglutarate + L-Tryptophan ⇌ L-Glutamate + Indolepyruvate  (cytosol)
   Genes: YP_001085022.1
   Rhea 14093, 14094; KEGG R00684; MetaNetX MNXR104947

4. Indole 3 pyruvate decarboxylase (INDPYRD), EC 4.1.1.43, 4.1.1.74
   H+ + Indolepyruvate ⇌ CO2 + Indole 3 acetaldehyde  (cytosol)
   Genes: YP_001085470.1
   Rhea 18017, 18018; KEGG R01974; MetaNetX MNXR100837

5. Aldehyde dehydrogenase (indole-3-acetaldehyde, NAD) (ALDD20x), EC 1.2.1.3
   H2O + Indole 3 acetaldehyde + NAD+ → 2 H+ + Indole 3 acetate + NADH  (cytosol)
   Genes: YP_001083991.1 or YP_001085131.1 or YP_001085472.1
   Rhea 30867, 30868; KEGG R02678; MetaNetX MNXR95744

6. Kynureninase (KYN), EC 3.7.1.3
   L Kynurenine + H2O → L-Alanine + Anthranilate + H+  (cytosol)
   Genes: YP_001084986.1
   Rhea 16813, 16814; KEGG R00987; MetaNetX MNXR100946

7. 3 Hydroxy L kynurenine hydrolase (HKYNH), EC 3.7.1.3
   3 Hydroxy L kynurenine + H2O → 3 Hydroxyanthranilate C7H7N_c + L-Alanine  (cytosol)
   Genes: YP_001084986.1
   Rhea 25143, 25144; KEGG R02668; MetaNetX MNXR100656

8. Hydorogen-peroxide:hydrogen-peroxide oxidoreductase (R02670)
   2 3 Hydroxyanthranilate C7H7N_c + 4 O2 → Cinnavalininate; + 2 Superoxide anion + 2 Hydrogen peroxide + 2 H+  (cytosol)
   Genes: YP_001084416.1 or YP_001084381.1 or YP_001083469.1
   KEGG R02670

9. Amidase (AMID3), EC 3.5.1.4
   Indole 3 acetamide + H2O → Indole 3 acetate + Ammonium  (cytosol)
   Genes: YP_001084803.1
   Rhea 34371, 34372; KEGG R03096; MetaNetX MNXR95814